(R)-pantothenate biosynthesis in Salinispora tropica (strain ATCC BAA-916 / DSM 44818 / JCM 13857 / NBRC 105044 / CNB-440)

Class: Cofactor biosynthesis

Sub-pathway: beta-alanine from L-aspartate
Step 1 of 1: Aspartate 1-decarboxylase, gene panD (Strop_4282), UniProt A4XCQ3, EC 4.1.1.11
  L-aspartate + H(+) = beta-alanine + CO2 [RHEA:19497]
  Cofactors: pyruvate
  Location: Cytoplasm
  Evidence for the pathway: by sequence model

Sub-pathway: (R)-pantothenate from (R)-pantoate and beta-alanine
Step 1 of 1: Pantothenate synthetase, gene panC (Strop_4283), UniProt A4XCQ4, EC 6.3.2.1
  (R)-pantoate + beta-alanine + ATP = (R)-pantothenate + AMP + diphosphate + H(+) [RHEA:10912]
  Location: Cytoplasm
  Evidence for the pathway: by sequence model
